FGF6: pathway-derived functional interactions
Reactome functional interaction network. Organism: Homo sapiens.

- FGF6 acts on [activation, catalysis] HRAS, KRAS, NRAS.
- FGF6 acts on [activation, same complex, shared input] PLCG1.
- FGF6 acts on [catalysis, same complex, shared input] RPS27A, UBA52, UBB, UBC.
- FGF6 acts on and is acted on by [activation, catalysis, same complex, shared input] FGF2.
- FGF6 acts on and is acted on by [catalysis, same complex, shared input] FGFR2, FGFR4, FRS2.
- FGF6 acts on and is acted on by [catalysis, shared input] FGF1, FGF10, FGF16, FGF17, FGF18, FGF19, FGF20, FGF22, FGF23, FGF3, FGF4, FGF5, FGF7, FGF8, FGF9, KLB.
- FGF6 is acted on by [activation] CDH2, CTNNA1, CTNNB1, CTNND1, GIPC1, IL1RAP, IL1RL1, IL33, IRAK1, IRAK4, JUP, MYD88, TGFBR3, TRAF6.
- FGF6 is acted on by [catalysis] MAPK1, MAPK3.
- FGF6 is functionally linked, without direction, to [activation, inhibition] ANOS1.
- FGF6 is functionally linked, without direction, to [same complex, shared input] CBL, FLRT1, FLRT2, FLRT3, FRS3, GAB1, GPC1, GRB2, NCAM1, PIK3CA, PIK3R1, PTPN11, SDC4, SHC1, SOS1.
- FGF6 is functionally linked, without direction, to [same complex] PIK3CB, PIK3R2.
- FGF6 is inhibited by (-) [inhibition, same complex, shared input] FGFR1.